# Bmf (BCL2 modifying factor)

Organism: Mus musculus
Source: PhosphoSitePlus regulatory sites

Modified sites with a known effect (2):
- T72 phosphorylation: QEDKATQtLSPASPS | domain BMF | function: molecular association, regulation; intracellular localization | process: apoptosis, induced | protein binding: STARD13 (disrupted) | PMID 34462553
- S74 phosphorylation: DKATQTLsPASPSQG | domain BMF | function: activity, induced | process: apoptosis, altered; apoptosis, induced | note: partially contributes to anoikis; required for normal lymphocyte homeostasis | PMID 19841067; 29141222

Protein type: Apoptosis; Cytoskeletal
UniProt: Q91ZE9
